MNXR101850: Beta-N-acetylhexosaminidase A, lysosomal

Reaction: N-acetyl-D-galactosamine + sulfate + Chondroitin sulfate B / dermatan sulfate (IdoA2S-GalNAc4S), degradation product 2 = Chondroitin sulfate B / dermatan sulfate (IdoA2S-GalNAc4S), free chain + 2 H2O
Not balanced or not checked.
Compounds:
- N-acetyl-D-galactosamine (MNXM1105933; chebi:28037), C8H15NO6, charge 0, SMILES CC(=O)N[C@H]1C(O)O[C@H](CO)[C@H](O)[C@@H]1O
- sulfate (MNXM58; chebi:16189), O4S, charge -2, SMILES O=S(=O)([O-])[O-]
- Chondroitin sulfate B / dermatan sulfate (IdoA2S-GalNAc4S), degradation product 2 (MNXM8401; biggM:cs_b_deg2)
- Chondroitin sulfate B / dermatan sulfate (IdoA2S-GalNAc4S), free chain (MNXM8402; biggM:cs_b)
- H2O (WATER; mnx:WATER), H2O, charge 0, SMILES [H]O[H]

The same reaction in each source database:
- BiGG NACHEXA2ly (Beta-N-acetylhexosaminidase A, lysosomal): N-Acetyl-D-galactosamine + Chondroitin sulfate B / dermatan sulfate (IdoA2S-GalNAc4S), degradation product 2 + H+ + Sulfate = Chondroitin sulfate B / dermatan sulfate (IdoA2S-GalNAc4S), free chain + 2 H2O H2O
